MNXR166354: malonyl-[acp] decarboxylase

Reaction: acetyl-[ACP] + CO2 = carboxyacetyl-[acyl-carrier protein]
Not balanced or not checked.
EC numbers: 4.1.1.124 (malonyl-[acp] decarboxylase); 4.1.1.87 (malonyl-[malonate decarboxylase] decarboxylase)

The same reaction in each source database:
- Rhea 24460: malonyl-[ACP] + H(+) = acetyl-[ACP] + CO2
